C. elegans otpl-2
Organism: Caenorhabditis elegans
Type: Gene Ontology causal activity model
Gene products: otpl-2

Activities:
1. proton channel activity, enabled by otpl-2 [PMID 29371428]
   occurs in: plasma membrane [PMID 29371428]
   part of: proton transmembrane transport [PMID 29371428]